isoliquiritigenin
Homo sapiens, Comparative Toxicogenomics Database, MeSH C040920

Isoliquiritigenin results in decreased expression of mRNA:
- MMP2, MMP9, PTGER4, PTGS1 (PMID 25094029)
- CYP4A11, PLA2G5, PTGS2 (PMID 23747687)
- MELK (PMID 36893906)

Isoliquiritigenin results in decreased expression of protein:
- BCL2L1, BIRC2, BIRC3 (PMID 15729620)
- MMP2, MMP9, PTGER4 (PMID 25094029)
- MELK (PMID 36893906)

Isoliquiritigenin results in decreased activity of protein:
- CYP1A2, CYP2C19, CYP2C9, CYP3A4 (PMID 29753067)
- RELA (PMID 15729620)
- SLC2A1 (PMID 14642735)
- SLCO1B1 (PMID 32259555)

Isoliquiritigenin results in decreased phosphorylation of protein:
- AKT1, BCL2, BCL2L1 (PMID 23747687)
- NFKBIA (PMID 15729620)
- PDK1 (PMID 25094029)

Isoliquiritigenin results in increased activity of protein:
- CASP8, CASP9 (PMID 16158945)
- CASP3 (PMID 15729620)
- NR1I2 (PMID 29933105)

Isoliquiritigenin results in increased cleavage of protein:
- CASP3, PARP1 (PMID 23747687)
- CASP9 (PMID 25094029)

Isoliquiritigenin results in increased expression of protein:
- ITGAM (PMID 24369695)
- NFKBIA (PMID 15729620)
- NQO1 (PMID 26473469)

Isoliquiritigenin results in increased expression of mRNA:
- CYP1B1 (PMID 26134484)
- NR1I2 (PMID 29933105)

Isoliquiritigenin affects the localization of protein:
- RELA (PMID 15729620)

Interactions in context:
- isoliquiritigenin inhibits the reaction [9,10-Dimethyl-1,2-benzanthracene affects the localization of AHR protein] (PMID 25110319)
- 20-hydroxyeicosa-5(Z),14(Z)-dienoic acid inhibits the reaction [isoliquiritigenin results in decreased activity of AKT1 protein] (PMID 23747687)
- 20-hydroxyeicosa-5(Z),14(Z)-dienoic acid inhibits the reaction [isoliquiritigenin results in decreased phosphorylation of and results in decreased activity of AKT1 protein] (PMID 25094029)
- AKT1 protein modified form inhibits the reaction [isoliquiritigenin results in decreased expression of MMP2 mRNA] (PMID 25094029)
- AKT1 protein modified form inhibits the reaction [isoliquiritigenin results in decreased expression of MMP2 protein] (PMID 25094029)
- AKT1 protein modified form inhibits the reaction [isoliquiritigenin results in decreased expression of MMP9 mRNA] (PMID 25094029)
- AKT1 protein modified form inhibits the reaction [isoliquiritigenin results in decreased expression of MMP9 protein] (PMID 25094029)
- AKT1 protein modified form inhibits the reaction [isoliquiritigenin results in increased cleavage of CASP3 protein] (PMID 25094029)
- AKT1 protein modified form inhibits the reaction [isoliquiritigenin results in increased cleavage of CASP9 protein] (PMID 25094029)
- AKT1 protein modified form results in decreased susceptibility to isoliquiritigenin (PMID 23747687, 25094029)
- CAY 10580 inhibits the reaction [isoliquiritigenin results in decreased phosphorylation of and results in decreased activity of AKT1 protein] (PMID 25094029)
- Dinoprostone inhibits the reaction [isoliquiritigenin results in decreased activity of AKT1 protein] (PMID 23747687)
- Dinoprostone inhibits the reaction [isoliquiritigenin results in decreased phosphorylation of and results in decreased activity of AKT1 protein] (PMID 25094029)
- isoliquiritigenin results in decreased phosphorylation of and results in decreased activity of AKT1 protein (PMID 23747687, 25094029)
- Leukotriene B4 inhibits the reaction [isoliquiritigenin results in decreased activity of AKT1 protein] (PMID 23747687)
- 20-hydroxyeicosa-5(Z),14(Z)-dienoic acid inhibits the reaction [isoliquiritigenin results in increased cleavage of CASP3 protein] (PMID 25094029)
- benzyloxycarbonyl-leucyl-glutamyl-histidyl-aspartic acid fluoromethyl ketone inhibits the reaction [isoliquiritigenin results in increased cleavage of CASP3 protein] (PMID 23747687)
- CAY 10580 inhibits the reaction [isoliquiritigenin results in increased cleavage of CASP3 protein] (PMID 25094029)
- Dinoprostone inhibits the reaction [isoliquiritigenin results in increased cleavage of CASP3 protein] (PMID 25094029)
- isoliquiritigenin results in increased cleavage of and results in increased activity of CASP3 protein (PMID 23747687)
- 20-hydroxyeicosa-5(Z),14(Z)-dienoic acid inhibits the reaction [isoliquiritigenin results in increased cleavage of CASP9 protein] (PMID 25094029)
- CAY 10580 inhibits the reaction [isoliquiritigenin results in increased cleavage of CASP9 protein] (PMID 25094029)
- Dinoprostone inhibits the reaction [isoliquiritigenin results in increased cleavage of CASP9 protein] (PMID 25094029)
- isoliquiritigenin results in increased cleavage of and results in increased activity of CASP9 protein (PMID 23747687)
- isoliquiritigenin inhibits the reaction [9,10-Dimethyl-1,2-benzanthracene results in increased expression of CYP1A1 mRNA] (PMID 25110319)
- isoliquiritigenin inhibits the reaction [9,10-Dimethyl-1,2-benzanthracene results in increased expression of CYP1A1 protein] (PMID 25110319)
- isoliquiritigenin inhibits the reaction [Tetrachlorodibenzodioxin results in increased expression of CYP1A1 mRNA] (PMID 25110319)
- isoliquiritigenin inhibits the reaction [9,10-Dimethyl-1,2-benzanthracene results in increased expression of CYP1A2 mRNA] (PMID 25110319)
- isoliquiritigenin inhibits the reaction [Tetrachlorodibenzodioxin results in increased expression of CYP1A2 mRNA] (PMID 25110319)
- isoliquiritigenin inhibits the reaction [9,10-Dimethyl-1,2-benzanthracene results in increased expression of CYP1B1 mRNA] (PMID 25110319)
- isoliquiritigenin inhibits the reaction [9,10-Dimethyl-1,2-benzanthracene results in increased expression of CYP1B1 protein] (PMID 25110319)
- isoliquiritigenin inhibits the reaction [Tetrachlorodibenzodioxin results in increased expression of CYP1B1 mRNA] (PMID 25110319)
- isoliquiritigenin promotes the reaction [Tetrachlorodibenzodioxin results in increased expression of CYP1B1 mRNA] (PMID 26134484)
- isoliquiritigenin promotes the reaction [[TNF protein co-treated with IFNG protein] results in increased expression of CYP1B1 mRNA] (PMID 26134484)
- isoliquiritigenin inhibits the reaction [CYP4A11 protein results in increased secretion of 20-hydroxy-5,8,11,14-eicosatetraenoic acid] (PMID 23747687)
- isoliquiritigenin inhibits the reaction [CYP4A11 protein results in increased secretion of Dinoprostone] (PMID 23747687)
- TEMPOL-H inhibits the reaction [isoliquiritigenin results in increased expression of ITGAM protein] (PMID 24369695)
- 20-hydroxyeicosa-5(Z),14(Z)-dienoic acid inhibits the reaction [isoliquiritigenin results in decreased expression of MMP2 mRNA] (PMID 25094029)
- 20-hydroxyeicosa-5(Z),14(Z)-dienoic acid inhibits the reaction [isoliquiritigenin results in decreased expression of MMP2 protein] (PMID 25094029)
- CAY 10580 inhibits the reaction [isoliquiritigenin results in decreased expression of MMP2 mRNA] (PMID 25094029)
- CAY 10580 inhibits the reaction [isoliquiritigenin results in decreased expression of MMP2 protein] (PMID 25094029)
- Dinoprostone inhibits the reaction [isoliquiritigenin results in decreased expression of MMP2 mRNA] (PMID 25094029)
- Dinoprostone inhibits the reaction [isoliquiritigenin results in decreased expression of MMP2 protein] (PMID 25094029)
- 20-hydroxyeicosa-5(Z),14(Z)-dienoic acid inhibits the reaction [isoliquiritigenin results in decreased expression of MMP9 mRNA] (PMID 25094029)
- 20-hydroxyeicosa-5(Z),14(Z)-dienoic acid inhibits the reaction [isoliquiritigenin results in decreased expression of MMP9 protein] (PMID 25094029)
- CAY 10580 inhibits the reaction [isoliquiritigenin results in decreased expression of MMP9 mRNA] (PMID 25094029)
- CAY 10580 inhibits the reaction [isoliquiritigenin results in decreased expression of MMP9 protein] (PMID 25094029)
- Dinoprostone inhibits the reaction [isoliquiritigenin results in decreased expression of MMP9 mRNA] (PMID 25094029)
- Dinoprostone inhibits the reaction [isoliquiritigenin results in decreased expression of MMP9 protein] (PMID 25094029)
- benzyloxycarbonyl-leucyl-glutamyl-histidyl-aspartic acid fluoromethyl ketone inhibits the reaction [isoliquiritigenin results in increased cleavage of PARP1 protein] (PMID 23747687)
- isoliquiritigenin inhibits the reaction [SLC2A1 protein affects the transport of Glucose] (PMID 14642735)
- [isoliquiritigenin results in decreased activity of SLCO1B1 protein] which results in decreased uptake of Fluvastatin (PMID 32259555)
- UGT1A1 protein results in increased glucuronidation of isoliquiritigenin (PMID 14557274)
- UGT1A10 protein results in increased glucuronidation of isoliquiritigenin (PMID 14557274)
- UGT1A7 protein results in increased glucuronidation of isoliquiritigenin (PMID 14557274)
- UGT1A8 protein results in increased glucuronidation of isoliquiritigenin (PMID 14557274)
- UGT1A9 protein results in increased glucuronidation of isoliquiritigenin (PMID 14557274)

Effects on cell and tissue processes:
- 20-hydroxyeicosa-5(Z),14(Z)-dienoic acid inhibits the reaction [isoliquiritigenin results in increased anoikis], in Breast, Cell Line, Tumor (PMID 25094029)
- AKT1 protein modified form inhibits the reaction [isoliquiritigenin results in increased anoikis], in Breast, Cell Line, Tumor (PMID 25094029)
- CAY 10580 inhibits the reaction [isoliquiritigenin results in increased anoikis], in Breast, Cell Line, Tumor (PMID 25094029)
- Dinoprostone inhibits the reaction [isoliquiritigenin results in increased anoikis], in Breast, Cell Line, Tumor (PMID 25094029)
- isoliquiritigenin results in increased anoikis, in Breast, Cell Line, Tumor (PMID 25094029)
- isoliquiritigenin results in increased ATP metabolic process, in Neural Stem Cells, Cell Line, Tumor (PMID 30502331)
- [isoliquiritigenin results in increased ATP metabolic process] which results in decreased abundance of Adenosine Triphosphate, in Neural Stem Cells, Cell Line, Tumor (PMID 30502331)
- necrostatin-1 inhibits the reaction [isoliquiritigenin results in increased ATP metabolic process], in Neural Stem Cells, Cell Line, Tumor (PMID 30502331)
- necrostatin-1 inhibits the reaction [[isoliquiritigenin results in increased ATP metabolic process] which results in decreased abundance of Adenosine Triphosphate], in Neural Stem Cells, Cell Line, Tumor (PMID 30502331)
- isoliquiritigenin results in decreased cellular metabolic process, in Breast, Cell Line, Tumor (PMID 36893906)
- isoliquiritigenin results in decreased cellular metabolic process, in MCF-7 Cells (PMID 36893906)
- isoliquiritigenin affects DNA catabolic process, endonucleolytic, in Breast, Cell Line, Tumor, Cell Nucleus (PMID 36893906)
- isoliquiritigenin affects DNA catabolic process, endonucleolytic, in MCF-7 Cells, Cell Nucleus (PMID 36893906)
- [isoliquiritigenin affects DNA catabolic process, endonucleolytic] which results in increased expression of H2AX protein, in Breast, Cell Line, Tumor, Cell Nucleus (PMID 36893906)
- [isoliquiritigenin affects DNA catabolic process, endonucleolytic] which results in increased expression of H2AX protein, in MCF-7 Cells, Cell Nucleus (PMID 36893906)
- isoliquiritigenin results in increased estrogen metabolic process, in Mammary Glands, Human, Epithelial Cells, Cell Line (PMID 26134484)
- [isoliquiritigenin results in increased estrogen metabolic process] which results in increased chemical synthesis of 2-methoxyestrone, in Mammary Glands, Human, Epithelial Cells, Cell Line (PMID 26134484)
- [isoliquiritigenin results in increased estrogen metabolic process] which results in increased chemical synthesis of 4-hydroxyestrone metabolite, in Mammary Glands, Human, Epithelial Cells, Cell Line (PMID 26134484)
- [isoliquiritigenin affects mitotic cell cycle process] which results in increased G2/M transition of mitotic cell cycle, in Breast, Cell Line, Tumor (PMID 36893906)
- [isoliquiritigenin affects mitotic cell cycle process] which results in increased G2/M transition of mitotic cell cycle, in MCF-7 Cells (PMID 36893906)
- isoliquiritigenin affects mitotic cell cycle process, in Breast, Cell Line, Tumor (PMID 36893906)
- isoliquiritigenin affects mitotic cell cycle process, in MCF-7 Cells (PMID 36893906)
- isoliquiritigenin results in increased negative regulation of cell migration, in Neural Stem Cells, Cell Line, Tumor (PMID 30502331)
- isoliquiritigenin inhibits the reaction [Methotrexate results in increased negative regulation of cell population proliferation], in HEK293 Cells (PMID 32259555)
- isoliquiritigenin results in increased negative regulation of cell population proliferation, in Neural Stem Cells, Cell Line, Tumor (PMID 30502331)
- isoliquiritigenin results in increased positive regulation of apoptotic DNA fragmentation, in HL-60 Cells (PMID 16158945)
- isoliquiritigenin results in increased positive regulation of cell death, in Precursor Cells, T-Lymphoid, Cell Line, Tumor (PMID 20668838)
- isoliquiritigenin results in increased positive regulation of cell death, in Mouth, Epithelial Cells, Cell Line, Tumor (PMID 16158945)
- isoliquiritigenin results in increased positive regulation of cell death, in Submandibular Gland, Cell Line, Tumor (PMID 16158945)
- isoliquiritigenin results in increased positive regulation of cell death, in Gingiva, Fibroblasts, Cells, Cultured (PMID 16158945)
- isoliquiritigenin results in increased positive regulation of cell death, in Dental Pulp, Cells, Cultured (PMID 16158945)
- isoliquiritigenin results in increased positive regulation of cell death, in Periodontal Ligament, Fibroblasts, Cells, Cultured (PMID 16158945)
- isoliquiritigenin results in increased positive regulation of necroptotic process, in Neural Stem Cells, Cell Line, Tumor (PMID 30502331)
- isoliquiritigenin results in increased positive regulation of transcription from RNA polymerase II promoter in response to oxidative stress, in Hep G2 Cells (PMID 26473469)
- isoliquiritigenin results in increased regulation of cell cycle, in Neural Stem Cells, Cell Line, Tumor (PMID 30502331)
- [isoliquiritigenin results in increased regulation of cell cycle] which results in increased S phase, in Neural Stem Cells, Cell Line, Tumor (PMID 30502331)
